The unfolded protein response pathway in several yeast species
The Unfolded Protein Response Pathway in the Yeast Kluyveromyces lactis. A Comparative View among Yeast Species. Mariana Hernández-Elvira, et al. Cells. 2018 Aug;7(8):106. PMC6116095, F9

The unfolded protein response pathway in several yeast species. The accumulation of unfolded proteins in the ER leads to the activation of Ire1. In Sc., Kl., Ca., and Cn., Ire1 splices the HAC1/HXL1 pre-mRNA leading to its translation. The synthesised bZIP factor (Hac1/Hxl1), regulates transcription of UPR-responsive genes. In Sp., and Cg., Ire1 cleaves ER-localised mRNAs through the Regulated Ire-Dependent Decay (RIDD) pathway. In Sp., Ire1 also cleaves the BiP mRNA in the 3′ UTR region leading to its stabilization and translation. As described in the text, the unspliced HAC1 RNA of Cg may induce transcription of UPR-responsive genes in S. cerevisiae (depicted by the dotted arrows), although there is no evidence that this process can actually occur in C. glabrata.

Possible Homo sapiens genes, matched automatically to the figure's text: HSPA5, REL, HCN2
